Curated chemical-gene interactions, Comparative Toxicogenomics Database
Organism: Homo sapiens

The compound results in increased activity of protein:
- NR1I3 (PMID 26231822)

Interactions in context:
- the compound inhibits the reaction [Metribolone results in increased activity of AR protein] (PMID 18324785)

Compound: 2,4,6-trichlorobiphenyl (MeSH C102834)
